SynGO synapse annotation of Tiam1
GO-CAM causal activity model. Organism: Rattus norvegicus.
Rationale: Fig.3: "NMDA Receptor Stimulation Induces Tiam1 Phosphorylation and Rac1 Activation" Fig.5: "Reduced Tiam1 Expression Results in Decreased Spine and Synapse Density" Fig.6: "Effect of Overexpression of Tiam1 Mutants on Spine Density" Fig.7: "Tiam1 Is Required for NMDA Receptor-Dependent Spine Growth and Intracellular Signaling" "Tiam1 antibodies were purchased (Santa Cruz) or generated by immunizing rabbits with GST-Tiam1 PDZ (aa 840-1025). Specificity of the Tiam1 antibodies was tested with peptide competition experiments (data not shown) and confirmed with RNAi (Figures 4A and 7B)." 11/12/2017 Pim - The effect of Tiam1 as a regulator of actin modifications is inferred (by me and the authors) based on the known role of Tiam1 as a Rac1 GEF, the known role of Rac1 in synaptic actin dynamics, the effect of Tiam1 perturbation on Rac1 activation in cultured neurons (Fig.3), and the effect of Tiam1 perturbation on dendritic spine parameters.. Experimental description: "Hippocampal and cortical neurons were prepared from E18 Long-Evans rat embryos (Charles River) as described (Xia et al., 1996)"

Annotated activities:
1. activity of Tiam1 [PMID 15721239]
   part of: regulation of modification of postsynaptic actin cytoskeleton (occurs in glutamatergic synapse (part of cerebral cortex)) [PMID 15721239]

Gene products: Tiam1